Organism: Mycobacterium sp. (strain JLS)

Member: Thymidylate synthase, gene thyA (Mjls_2099), UniProt A3PYA8, EC 2.1.1.45
  dUMP + (6R)-5,10-methylene-5,6,7,8-tetrahydrofolate = 7,8-dihydrofolate + dTMP [RHEA:12104]
  Location: Cytoplasm
  Evidence for the pathway: by sequence model
Member: Flavin-dependent thymidylate synthase, gene thyX (Mjls_2102), UniProt A3PYB1, EC 2.1.1.148
  dUMP + (6R)-5,10-methylene-5,6,7,8-tetrahydrofolate + NADPH + H(+) = dTMP + (6S)-5,6,7,8-tetrahydrofolate + NADP(+) [RHEA:29043]
  Cofactors: FAD
  Evidence for the pathway: by sequence model

Pathway: dTTP biosynthesis (pyrimidine metabolism) in Mycobacterium sp. (strain JLS).
